Organism: Mus musculus
Source: MouseCyc (gene list; steps from MetaCyc)

Steps:
1. H+ + L-serine + palmitoyl-CoA => CO2 + 3-dehydrosphinganine + coenzyme A (EC 2.3.1.50)
2. 3-dehydrosphinganine + NADPH + H+ => sphinganine + NADP+ (EC 1.1.1.102)
3. sphinganine + an acyl-CoA => a dihydroceramide + coenzyme A + H+ (EC 2.3.1.24)
4. a dihydroceramide + dioxygen + 2 ferrocytochrome b5 + 2 H+ => an N-acylsphingosine + 2 ferricytochrome b5 + 2 H2O (EC 1.14.19.17)

Genes (11): Sptlc3, Sptlc2, Sptlc1, Kdsr, Cers5, Cers1, Cers2, Cers3, Cers4, Cers6, Degs2

Pathway name: ceramide biosynthesis

Identifier: PWY3DJ-12
Pathway class: Sphingolipid Biosynthesis
Part of: sphingolipid biosynthesis (mammals)
Expected taxonomic range: Eukaryota
References: PMID 12553851, 12531549, 10652518, 8106344, 8850625, 9312549, 22248339, 1860857, 9363775

Summary (from the reference record of this pathway):
General Background

Ceramides belong to a diverse class of lipids called sphingolipids that have important biological properties and control many aspects of cellular metabolism [PMID 22248339]. They are composed of sphingosine linked to a fatty acid via an amide bond. Ceramides make up a large percentage of the cell membrane and are the major lipid constituent of lamellar sheets in the intercellular spaces of the stratum corneum [PMID 12553851]. These lamellar sheets provide the barrier property of the epidermis.

Besides having structural properties, ceramides can act as a second messengers in the sphingomyelin cycle [PMID 8106344], and also play a role in cell aging, apoptosis and differentiation [PMID 10652518]. There are three major pathways for ceramide generation. This pathway describes de novo biosynthesis.

About this Pathway

The defining step in the de novo biosynthesis of ceramides is the pyridoxal-5'-phosphate-dependent condensation of palmitoyl-CoA with L-serine catalyzed by serine palmitoyltransferase [PMID 9363775]. The resultant 3-dehydrosphinganine is immediately reduced to D-erythro-sphinganine in an NADPH dependent reaction catalyzed by 3-ketodihydrosphingosine reductase. Dihydroceramide synthase catalyzes the acylation of sphinganine to yield a dihydroceramide, followed by a desaturation at the 4,5 position to form a ceramide [PMID 9312549].

The last two steps of the pathway were decided by the discovery of the fungal secondary metabolite fumonisin B1 [PMID 8850625]. Fumonisin B1 is a potent inhibitor of the N-acylation of sphingoid bases and blocks the pathway at the dihydroceramide synthase step. This clarified that the latter part of the pathway proceeds first by acylation and then desaturation instead of vice versa [PMID 1860857]. The pathway occurs in the endoplasmic reticulum.
